Amino Acids and Derivatives (pathway)

ModelSEED model template for human. Each reaction is followed by the functional roles that bring it into a model.

NAD + CoA + 3-Oxo-2-methylpropanoate <=> NADH + CO2 + Propionyl-CoA (rxn00671; conditional)
  requires: Methylmalonate-semialdehyde dehydrogenase [inositol] (EC 1.2.1.27) OR Methylmalonate-semialdehyde dehydrogenase (EC 1.2.1.27)
FADH2 + Methacrylyl-CoA => FAD + Isobutyryl-CoA (rxn01924; conditional)
  requires: Branched-chain acyl-CoA dehydrogenase (EC 1.3.99.12) OR Probable acyl-CoA dehydrogenase (EC 1.3.99.3)
ALCTT <=> 2-Oxo-3-hydroxyisovalerate (rxn02187; conditional)
  requires: Ketol-acid reductoisomerase (EC 1.1.1.86)
FADH2 + Tiglyl-CoA => FAD + 2-Methylbutyryl-CoA (rxn02270; conditional)
  requires: Branched-chain acyl-CoA dehydrogenase (EC 1.3.99.12) OR Probable acyl-CoA dehydrogenase (EC 1.3.99.3)
2-Oxoglutarate + 4-Hydroxy-L-glutamate <=> L-Glutamate + 4-Hydroxy-2-oxoglutarate (rxn02339; conditional)
  requires: Aspartate aminotransferase (EC 2.6.1.1)
CO2 + Acetyl-CoA + H+ + Reducedferredoxin <=> CoA + Pyruvate + Oxidizedferredoxin (rxn05938; conditional)
  requires: Pyruvate:ferredoxin oxidoreductase, gamma subunit (EC 1.2.7.1) OR Pyruvate:ferredoxin oxidoreductase, porF subunit (EC 1.2.7.1) OR Pyruvate:ferredoxin oxidoreductase, beta subunit (EC 1.2.7.1) OR Pyruvate:ferredoxin oxidoreductase, alpha subunit (EC 1.2.7.1) OR Pyruvate:ferredoxin oxidoreductase, delta subunit (EC 1.2.7.1) OR Pyruvate-flavodoxin oxidoreductase (EC 1.2.7.-) OR Pyruvate:ferredoxin oxidoreductase, porE subunit (EC 1.2.7.1)
Homocysteine + S-Methyl-L-methionine <=> 2 L-Methionine + H+ (rxn08703; conditional)
  requires: Homocysteine S-methyltransferase (EC 2.1.1.10)
H2O [inside] + ATP [inside] + L-Methionine [outside] => ADP [inside] + Phosphate [inside] + L-Methionine [inside] + H+ [inside] (rxn05219; conditional)
  requires: RTX toxin transporter, ATP-binding protein AND Methionine ABC transporter permease protein AND Methionine ABC transporter substrate-binding protein
Acetyl-CoA + Spermidine => CoA + H+ + N1-Acetylspermidine (rxn09264; conditional)
  requires: Spermidine N1-acetyltransferase (EC 2.3.1.57)
Acetyl-CoA + Spermidine => CoA + H+ + N8-Acetylspermidine (rxn09265; conditional)
  requires: Spermidine N1-acetyltransferase (EC 2.3.1.57)
L-Serine + Homocysteine <=> H2O + Cystathionine (rxn00953; conditional)
  requires: Cystathionine beta-synthase (EC 4.2.1.22) OR cystathionine beta-synthase (EC 4.2.1.22)
O2 + L-Phenylalanine + Tetrahydrobiopterin => L-Tyrosine + 4a-Hydroxytetrahydrobiopterin (rxn04989; conditional)
  requires: Phenylalanine-4-hydroxylase (EC 1.14.16.1)
H+ [outside] + L-Tyrosine [outside] <=> H+ [inside] + L-Tyrosine [inside] (rxn05301; conditional)
  requires: Aromatic amino acid transport protein aroP OR Tyrosine-specific transport protein
H2O [inside] + ATP [inside] + L-Lysine [outside] => ADP [inside] + Phosphate [inside] + L-Lysine [inside] + H+ [inside] (rxn05151; conditional)
  requires: Lysine-arginine-ornithine-binding periplasmic protein precursor (TC 3.A.1.3.1)
H2O [inside] + ATP [inside] + Sulfate [outside] => ADP [inside] + Phosphate [inside] + Sulfate [inside] + H+ [inside] (rxn05153; conditional)
  requires: Sulfate transporter, CysZ-type OR (Sulfate transport system permease protein CysT AND Sulfate transport system permease protein CysW AND Sulfate and thiosulfate import ATP-binding protein CysA (EC 3.6.3.25) AND Sulfate and thiosulfate binding protein CysP)
Sulfate [outside] + H+ [outside] <=> Sulfate [inside] + H+ [inside] (rxn05651; conditional)
  requires: Sulfate permease, Pit-type OR Sulfate permease
H2O + ATP + GTP + Sulfate <=> Phosphate + PPi + GDP + APS (rxn09240; conditional)
  requires: Sulfate adenylyltransferase subunit 1 (EC 2.7.7.4) AND Sulfate adenylyltransferase subunit 2 (EC 2.7.7.4)
APS + trdrd => AMP + H+ + Sulfite + trdox (rxn05256; conditional)
  requires: Adenylyl-sulfate reductase [thioredoxin] (EC 1.8.4.10) AND Phosphoadenylyl-sulfate reductase [thioredoxin] (EC 1.8.4.8)
H2O [inside] + ATP [inside] + L-Arginine [outside] => ADP [inside] + Phosphate [inside] + L-Arginine [inside] + H+ [inside] (rxn05154; conditional)
  requires: Arginine ABC transporter, permease protein ArtQ OR Arginine ABC transporter, periplasmic arginine-binding protein ArtJ OR Arginine ABC transporter, ATP-binding protein ArtP OR Arginine ABC transporter, permease protein ArtM
L-Arginine [outside] + H+ [outside] <=> L-Arginine [inside] + H+ [inside] (rxn05303; conditional)
  requires: Arginine permease RocE
H2O [inside] + ATP [inside] + Ornithine [outside] => ADP [inside] + Phosphate [inside] + Ornithine [inside] + H+ [inside] (rxn05156; conditional)
  requires: Lysine-arginine-ornithine-binding periplasmic protein precursor (TC 3.A.1.3.1)
H2O [inside] + ATP [inside] + L-Histidine [outside] => ADP [inside] + Phosphate [inside] + H+ [inside] + L-Histidine [inside] (rxn05164; conditional)
  requires: Histidine ABC transporter, histidine-binding periplasmic protein precursor HisJ (TC 3.A.1.3.1) OR Histidine ABC transporter, permease protein HisQ (TC 3.A.1.3.1) OR Histidine ABC transporter, ATP-binding protein HisP (TC 3.A.1.3.1) OR Histidine ABC transporter, permease protein HisM (TC 3.A.1.3.1)
H2O [inside] + ATP [inside] + H2S2O3 [outside] => ADP [inside] + Phosphate [inside] + H+ [inside] + H2S2O3 [inside] (rxn05176; conditional)
  requires: Sulfate and thiosulfate binding protein CysP OR Sulfate and thiosulfate import ATP-binding protein CysA (EC 3.6.3.25)
H2S2O3 + O-Acetyl-L-serine + trdrd => Acetate + H+ + Sulfite + L-Cysteine + trdox (rxn05733; conditional)
  requires: Cysteine synthase (EC 2.5.1.47)
H2O [inside] + ATP [inside] + D-Methionine [outside] => ADP [inside] + Phosphate [inside] + H+ [inside] + D-Methionine [inside] (rxn05183; conditional)
  requires: RTX toxin transporter, ATP-binding protein AND Methionine ABC transporter permease protein AND Methionine ABC transporter substrate-binding protein
L-Proline [outside] + Na+ [outside] <=> L-Proline [inside] + Na+ [inside] (rxn05221; conditional)
  requires: Sodium/proline symporter OR Proline/sodium symporter PutP (TC 2.A.21.2.1)
H+ [outside] + L-Proline [outside] <=> H+ [inside] + L-Proline [inside] (rxn05638; conditional)
  requires: L-Proline/Glycine betaine transporter ProP OR Proline/betaine transporter ProP
H+ [outside] + L-Threonine [outside] <=> H+ [inside] + L-Threonine [inside] (rxn05300; conditional)
  requires: L-threonine transporter, anaerobically inducible
L-Phenylalanine [outside] + H+ [outside] <=> L-Phenylalanine [inside] + H+ [inside] (rxn05306; conditional)
  requires: Aromatic amino acid transport protein aroP AND Phenylalanine-specific permease
L-Serine [outside] + H+ [outside] <=> L-Serine [inside] + H+ [inside] (rxn05307; conditional)
  requires: D-serine/D-alanine/glycine transporter OR Serine transporter
H+ [outside] + D-Alanine [outside] <=> H+ [inside] + D-Alanine [inside] (rxn05494; conditional)
  requires: D-serine/D-alanine/glycine transporter OR Sodium:alanine symporter family protein OR (D-alanine glycine permease DagA AND D-serine/D-alanine/glycine transporter)
H2O [inside] + ATP [inside] + L-Methionine S-oxide [outside] => ADP [inside] + Phosphate [inside] + H+ [inside] + L-Methionine S-oxide [inside] (rxn05613; conditional)
  requires: RTX toxin transporter, ATP-binding protein AND Methionine ABC transporter permease protein AND Methionine ABC transporter substrate-binding protein
H2O [inside] + ATP [inside] + L-methionine R-oxide [outside] => ADP [inside] + Phosphate [inside] + H+ [inside] + L-methionine R-oxide [inside] (rxn05614; conditional)
  requires: RTX toxin transporter, ATP-binding protein AND Methionine ABC transporter permease protein AND Methionine ABC transporter substrate-binding protein
H+ [outside] + D-Serine [outside] <=> H+ [inside] + D-Serine [inside] (rxn05649; conditional)
  requires: D-serine/D-alanine/glycine transporter
L-Tryptophan [outside] + H+ [outside] <=> L-Tryptophan [inside] + H+ [inside] (rxn05663; conditional)
  requires: Tryptophan-specific transport protein OR Substrate-specific component TrpP of tryptophan ECF transporter OR Aromatic amino acid transport protein aroP OR Low affinity tryptophan permease
H+ [outside] + Putrescine [outside] => H+ [inside] + Putrescine [inside] (rxn05687; conditional)
  requires: Putrescine/proton symporter, putrescine/ornithine antiporter PotE